Regulator: NRTN
Type: protein
Organism: Homo sapiens
Identifier: Q99748
Protein name: Neurturin

Targets:
NRTN up-regulates GFRA1 by binding. PMID 9182803
NRTN up-regulates RET by binding. PMID 9182803